Mercury
Urva javanica, Comparative Toxicogenomics Database, MeSH D008628

Mercury results in increased expression of protein:
- GSTP1, TXNRD2 (PMID 18198945)

Interactions in context:
- TXNRD2 protein affects the susceptibility to Mercury (PMID 18198945)
